Left side:
- pppGp(2'-5')A [pppGp(2'→5')A(5−)]: CHEBI:78318; formula C20H23N10O20P4, charge -5; SMILES Nc1nc2c(ncn2[C@@H]2O[C@H](COP(=O)([O-])OP(=O)([O-])OP(=O)([O-])[O-])[C@@H](O)[C@H]2OP(=O)([O-])OC[C@H]2O[C@@H](n3cnc4c(N)ncnc43)[C@H](O)[C@@H]2O)c(=O)[nH]1
Right side:
- 2',3'-cGAMP [2'-3'-cGAMP(2−)]: CHEBI:143093; formula C20H22N10O13P2, charge -2; SMILES Nc1nc2c(ncn2[C@@H]2O[C@@H]3COP(=O)([O-])O[C@H]4[C@@H](O)[C@H](n5cnc6c(N)ncnc65)O[C@@H]4COP(=O)([O-])O[C@@H]2[C@@H]3O)c(=O)[nH]1
- diphosphate [diphosphate(3−)]: CHEBI:33019; formula HO7P2, charge -3; SMILES O=P([O-])([O-])OP(=O)([O-])O
Reaction SMILES (left to right): NC1=NC2=C(/N=C\N2[C@@H]2O[C@H](COP(=O)([O-])OP(=O)([O-])OP(=O)([O-])[O-])[C@@H](O)[C@H]2OP(=O)([O-])OC[C@H]2O[C@@H](N3/C=N\C4=C(N)N=CN=C43)[C@H](O)[C@@H]2O)C(=O)N1>>NC1=NC2=C(/N=C\N2[C@@H]2O[C@@H]3COP(=O)([O-])O[C@H]4[C@@H](O)[C@H](N5/C=N\C6=C5N=CN=C6N)O[C@@H]4COP(=O)([O-])O[C@@H]2[C@@H]3O)C(=O)N1.O=P([O-])([O-])OP(=O)([O-])O
Status: approved, chemically balanced.

Enzymes curated in Swiss-Prot (18 proteins, 18 organisms):
- Aethina tumida (Small hive beetle): cGLR, Cyclic GMP-AMP synthase-like receptor (P0DXB8; physiological direction left-to-right; experimental; PMID:37379839)
- Asbolus verrucosus (Blue death-feigning beetle): cGLR, Cyclic GMP-AMP synthase-like receptor (A0A482WD11; physiological direction left-to-right; experimental; PMID:37379839)
- Ctenocephalides felis (Cat flea): cGLR, Cyclic GMP-AMP synthase-like receptor (P0DXB5; physiological direction left-to-right; experimental; PMID:37379839)
- Drosophila melanogaster (Fruit fly): cGlr2, Cyclic GMP-AMP synthase-like receptor 2 (A8DYP7; physiological direction left-to-right; experimental; PMID:34261128)
- Exaiptasia diaphana (Tropical sea anemone) (Aiptasia pulchella): cGLR, Cyclic GMP-AMP synthase-like receptor (A0A913XCT1; physiological direction left-to-right; experimental; PMID:37379839)
- Frankliniella occidentalis (Western flower thrips) (Euthrips occidentalis): cGLR, Cyclic GMP-AMP synthase-like receptor (A0A6J1SUS3; physiological direction left-to-right; experimental; PMID:37379839)
- Homo sapiens (Human): CGAS, Cyclic GMP-AMP synthase (Q8N884; physiological direction left-to-right; experimental; PMID:23258413, PMID:23707061, PMID:23722159, PMID:25131990, PMID:28934246, PMID:29976794, PMID:30799039, PMID:31142647, PMID:32814054, PMID:33542149, PMID:37802025)
- Hydra vulgaris (Hydra) (Hydra attenuata): cGLR, Cyclic GMP-AMP synthase-like receptor (A0A8B6XWW9; physiological direction left-to-right; experimental; PMID:37379839)
- Microplitis demolitor (Parasitoid wasp): cGLR, Cyclic GMP-AMP synthase-like receptor (P0DXB6; physiological direction left-to-right; experimental; PMID:37379839)
- Mus musculus (Mouse): Cgas, Cyclic GMP-AMP synthase (Q8C6L5; physiological direction left-to-right; experimental; PMID:23647843, PMID:28963528, PMID:29976794, PMID:30007416, PMID:32814054, PMID:23258413)
- Nematostella vectensis (Starlet sea anemone): v1g211400, Cyclic GMP-AMP synthase (A7SFB5; physiological direction left-to-right; experimental; PMID:26300263)
- Nicrophorus vespilloides (Boreal carrion beetle): cGLR, Cyclic GMP-AMP synthase-like receptor (P0DXB7; physiological direction left-to-right; experimental; PMID:37379839)
- Pocillopora damicornis (Cauliflower coral) (Millepora damicornis): cGLR, Cyclic GMP-AMP synthase-like receptor (A0A3M6TIF0; physiological direction left-to-right; experimental; PMID:37379839)
- Stylophora pistillata (Smooth cauliflower coral): cGLR2, Cyclic GMP-AMP synthase-like receptor 2 (A0A2B4RNI3; physiological direction left-to-right; experimental; PMID:37379839)
- Tribolium castaneum (Red flour beetle): TcasGA2_TC003965, Cyclic GMP-AMP synthase-like receptor (D6WI29; physiological direction left-to-right; experimental; PMID:34261127)
- Trichogramma pretiosum (Parasitoid wasp): cGLR, Cyclic GMP-AMP synthase-like receptor (P0DXB4; physiological direction left-to-right; experimental; PMID:37379839)
- Bos taurus (Bovine): CGAS, Cyclic GMP-AMP synthase (E1BGN7; physiological direction left-to-right; by similarity)
- Sus scrofa (Pig): CGAS, Cyclic GMP-AMP synthase (I3LM39; physiological direction left-to-right; curator inference; PMID:23722159)

Literature: PMID:23722158, PMID:23258413

These participants make up RHEA:23924: pppGp(2'-5')A = 2',3'-cGAMP + diphosphate
Cross-references: MetaCyc RXN-15540
Comment: RHEA:23924 part of RHEA:42064
